Pathway figure: Protein-protein interaction network complex and modular analysis
Paper: Identification of a miRNA-mRNA network associated with lymph node metastasis in colorectal cancer. Qiang Ju, et al. Oncol Lett. 2019 Aug;18(2):1179-1188. PMC6607389, F3
Text mining of the figure suggests these Homo sapiens genes: OLFM4, AQP1, SLC12A2, MEGF6, DEFA6, HTRA3, REG4, PRSS8, MFAP4, SPARCL1, EMILIN1, LTBP1, PPL, QPRT, FKBP10, REG3A, DEFA5, SERPINE2, SLC14A1, DSG3, REG1A, ARHGEF25, PTK7, COL5A1, HTRA1, REG1B, FOXQ1, FBLN1, LTBP3, AOC3, CXCL2, MFAP2, TIMP2, CTSF, ANXA9, MMP11, COMP, COL10A1, MGP, S100A4, HLA-DRB5, GBP4, ATOH1, TNFRSF11A, CXCL1, CCL25, MMP14, GPC1, GBP1, NTSR1, FREM1, HLA-DRA, CD74, CXCL9, DKK1, COL9A3, KISS1, CES3, IL1B, IDO1, LGR6, NES, WNT11, ELN, TNFRSF10A, CAB39L, CCL4, TIMP1, GRP, LRRC26, BGN, THBS4, VIP, CASP1, ASPN, SFRP4, MAGEA6, RAMP1, EDN1, FNDC1, CES1, GNG4, CCL5, BMP7, CCL4L2, PRELP, NKD1, NKD2, UCHL1, CXCL10, CXCL3, CXCL11, FSTL3, FAS, IGLL5, MSLN, SLC2A1, MXRA8, SERPINA1, FOLR1, ISLR, KRT17, GNLY, PIGR, FOS, PLN, SYT7, RBP4, CHP2, SLPI, CALB2, TSC22D3, GZMB, NOS2, PPP1R14A, GZMA, CRYAB, LMOD1, CDKN2A, MUC5B, DHRS12, CYB5B, UBD, MYL9, MYLK, SYT1, HSPB1, AGPAT5, AKR1C3, ACTG2, HSPA1A, TYMS, MOGAT3, ST6GALNAC1, GSR, MUC20, TAGLN, DES, CDCA2, FADS2, B3GNT6, TPM2, EEF1A2, TNS1, CDKN1C, FABP3, CNN1, ACTA2, PBK, FLNA, SULT2B1, RGCC, MYH11, GGT7, FOXA1, FHL1, HSPH1, PDLIM4, MAPRE3, CRABP2, TNNC1, ITLN1, MLXIPL, HSPB8, CST2, PDX1, SYNM, HSPB7, TNNC2, EPB41L1, CST1, CAPS, C6orf15, CACNG4, COL8A1, IHH

Caption: Protein-protein interaction network complex and modular analysis. (A) A total of 183 differentially expressed genes were filtered into the protein-protein interaction network complex based on STRING online database analysis. Nodes represent genes and lines represent their associations. Node size is proportional to the degree of relationship among genes and line thickness indicates the strength of supporting data. (B) Module 1 consisted of 12 nodes and 62 edges, and was mainly associated with extracellular space and inflammatory related signaling pathway. (C) Module 2 consisted of 9 nodes and 35 edges, and was mainly associated with cytoskeleton and mesenchyme migration. Pink circle, upregulated gene; purple circle, downregulated gene.
